# L10_leader regulon

Organism: Lactobacillus sakei subsp. sakei 23K
Source: RegPrecise 3
Regulator type: RNA regulatory element
Size: 2 genes in 1 operons
Method: comparative genomics reconstruction; positions are relative to the first gene's start codon

Regulated operons:
- rplJ-rplL. Element: TAGTTGGTTATTTAT... at -164 (score 79.1). Genes: rplJ (LSA1667): 50S ribosomal protein L10; rplL (LSA1666): LSU ribosomal protein L7/L12 (P1/P2).

Biological process: Ribosome biogenesis
Regulator family: RF00557
Regulog: L10_leader - Lactobacillaceae
